EC 1.2.7.5: aldehyde ferredoxin oxidoreductase

Other names: AOR; tungsten-containing aldehyde ferredoxin oxidoreductase
Class: Oxidoreductases (EC 1.-.-.-) > Acting on the aldehyde or oxo group of donors (EC 1.2.-.-) > With an iron-sulfur protein as acceptor (EC 1.2.7.-)
Reaction catalysed:
- an aldehyde + 2 oxidized [2Fe-2S]-[ferredoxin] + H2O = a carboxylate + 2 reduced [2Fe-2S]-[ferredoxin] + 3 H(+)
Rhea reactions: an aldehyde + 2 oxidized [2Fe-2S]-[ferredoxin] + H2O = a carboxylate + 2 reduced [2Fe-2S]-[ferredoxin] + 3 H(+) (RHEA:16421)
Comments:
- This is an oxygen-sensitive enzyme.
- Catalyzes the oxidation of aldehydes (including crotonaldehyde, acetaldehyde, formaldehyde and glyceraldehyde) to their corresponding acids.
- However, it does not oxidize glyceraldehyde 3-phosphate (see EC 1.2.7.6).
- Can use ferredoxin or methylviologen but not NAD(P)(+) as electron acceptor.
Cofactors recorded on its proteins: [4Fe-4S] cluster (5), tungstopterin (5)

Swiss-Prot proteins (5 in 5 organisms):
- Pyrococcus abyssi (strain GE5 / Orsay): aor (Q9V035)
- Pyrococcus furiosus (strain ATCC 43587 / DSM 3638 / JCM 8422 / Vc1): aor (Q51739)
- Pyrococcus horikoshii (strain ATCC 700860 / DSM 12428 / JCM 9974 / NBRC 100139 / OT-3): aor (O58778)
- Thermococcus kodakarensis (strain ATCC BAA-918 / JCM 12380 / KOD1) (Pyrococcus kodakaraensis (strain KOD1)): aor (Q5JE15)
- Thermococcus litoralis (strain ATCC 51850 / DSM 5473 / JCM 8560 / NS-C): for (Q56303)
